GSK0660
Homo sapiens, Comparative Toxicogenomics Database, MeSH C529769

GSK0660 results in decreased expression of mRNA:
- ANGPTL4, CPT1A (PMID 30553767)
- PTGS2 (PMID 32238697)

GSK0660 results in increased expression of mRNA:
- CYP1A1 (PMID 30553767)

Interactions in context:
- GSK0660 inhibits the reaction [(4-(((2-(3-fluoro-4-(trifluoromethyl)phenyl)-4-methyl-1,3-thiazol-5-yl)methyl)sulfanyl)-2-methylphenoxy)acetic acid results in increased phosphorylation of AKT1 protein] (PMID 19906781)
- GSK0660 inhibits the reaction [4-(3-(2-propyl-3-hydroxy-4-acetyl)phenoxy)propyloxyphenoxy acetic acid results in increased phosphorylation of AKT1 protein] (PMID 19906781)
- [PPARA protein co-treated with GSK0660] results in decreased expression of CPT1A mRNA (PMID 30553767)
- GSK0660 promotes the reaction [PPARA protein results in increased expression of CYP1A1 mRNA] (PMID 30553767)
- GSK0660 promotes the reaction [PPARA protein results in increased expression of FA2H mRNA] (PMID 30553767)
- GSK0660 inhibits the reaction [(4-(((2-(3-fluoro-4-(trifluoromethyl)phenyl)-4-methyl-1,3-thiazol-5-yl)methyl)sulfanyl)-2-methylphenoxy)acetic acid results in increased phosphorylation of NOS3 protein] (PMID 19906781)
- GSK0660 inhibits the reaction [4-(3-(2-propyl-3-hydroxy-4-acetyl)phenoxy)propyloxyphenoxy acetic acid results in increased phosphorylation of NOS3 protein] (PMID 19906781)
- GSK0660 inhibits the reaction [(4-(((2-(3-fluoro-4-(trifluoromethyl)phenyl)-4-methyl-1,3-thiazol-5-yl)methyl)sulfanyl)-2-methylphenoxy)acetic acid results in increased activity of PPARD protein] (PMID 22992727)
- cannabidiolic acid promotes the reaction [GSK0660 results in decreased expression of PTGS2 mRNA] (PMID 32238697)
